plcd3b (ZFIN:ZDB-GENE-081222-2)
GO-CAM causal activity model. Organism: Danio rerio.

Annotated activities:
- plcd3b has protein binding; input sec14l8 [physical interaction: PMID 28463110]